SynGO synapse annotation of Prkaca
GO-CAM causal activity model. Organism: Rattus norvegicus.
Rationale: "We found partial overlap of the RIα label with synaptophysin, which labels presynaptic vesicles (fig. (fig.2a).2a). Importantly, RIα was observed to be concentrated in other vicinities of the presynapse as well. In the postsynaptic region, RIα immunoreactivity showed partial overlap with the mitochondrial marker (lipoic acid); overlap with mitochondria in muscle fibers was also observed (fig. (fig.2b).2b). In muscle, labeling of the I-band by anti RIα was dominant. The I-band contains actin and is where mitochondria are located, but has no myosin.". Experimental description: "Sprague-Dawley male rats weighing 100 g (about 4 weeks old) were anesthetized "
Gene products: Prkaca

Annotated activities:
1. activity of Prkaca [confocal microscopy, immunodetection assay: PMID 11716788]
   occurs in: postsynapse (part of neuromuscular junction) [PMID 11716788]